9,10-dihydro-9,10-dihydroxybenzo(a)pyrene
Mus musculus, Comparative Toxicogenomics Database, MeSH C020738

Interactions in context:
- [CYP1A1 protein results in increased metabolism of Benzo(a)pyrene] which results in increased abundance of 9,10-dihydro-9,10-dihydroxybenzo(a)pyrene (PMID 2154339)
